# potassium intermediate/small conductance calcium-activated channel subfamily N member 3
KEGG ortholog K04944
Symbol: KCNN3, KCA2.3

## Pathways
  Insulin secretion (map04911)
  GnRH secretion (map04929)

## Diseases
  Zimmermann-Laband syndrome (H01573)

## Functional classification
  KEGG Orthology (KO) > Brite Hierarchies > Protein families: signaling and cellular processes > Ion channels
  Ion channels > Voltage-gated cation channels > Potassium channel, calcium- and sodium-activated (KCa/KNa)

## Genes in model organisms
  Homo sapiens (human): KCNN3
  Mus musculus (house mouse): Kcnn3
  Drosophila melanogaster (fruit fly): SK
  Caenorhabditis elegans (nematode): kcnl-2
  Rattus norvegicus (rat): Kcnn3
  Danio rerio (zebrafish): kcnn3

## Cross-references
  GO: 0016286
  TC: 1.A.1.16.3 1.A.1.16.4 1.A.1.16.7

## References
  Dolga AM et al. Activation of KCNN3/SK3/K(Ca)2.3 channels attenuates enhanced calcium influx and inflammatory cytokine production in activated microglia. Glia 60:2050-64 (2012) doi:10.1002/glia.22419
  Sun G et al. Genomic organization and promoter analysis of human KCNN3 gene. J Hum Genet 46:463-70 (2001) doi:10.1007/s100380170046
